EXPA6
Organism: Arabidopsis thaliana
Protein name: Expansin-A6

Receptors in cell-cell communication lists:
1. AT1G47830: listed by PlantPhoneDB; from plant.MAP